Possible Homo sapiens genes, matched automatically to the figure's text: LYST, XK, NLRP1, RNY5, BBX, MYB, SGPL1

Caption: The regulatory pathway of anthocyanin biosynthesis
Paper: The ncRNAs Involved in the Regulation of Abiotic Stress-Induced Anthocyanin Biosynthesis in Plants. Bo Zhou, et al. Antioxidants (Basel). 2024 Jan;13(1). PMC10812613, F1
Pathway figure: NcRNAs Involved in the Regulation of Abiotic Stress-Induced Anthocyanin Biosynthesis in Plants
